N-(20-hydroxy-5Z,8Z,11Z,14Z-eicosatetraenoyl)-ethanolamine (cpd37658) in ModelSEED biochemistry

formula C22H37NO3, charge 0; SMILES O=C(CCC/C=C\C/C=C\C/C=C\C/C=C\CCCCCO)NCCO; InChIKey QRMZDMUHHZLRMH-DTLRTWKJSA-N

Synonyms: (5Z,8Z,11Z,14Z)-20-hydroxy-N-(2-hydroxyethyl)icosa-5,8,11,14-tetraenamide; 20-HETE-EA; 20-HETE-ethanolamine; 20-hydroxy-5,8,11,14-eicosatetraenoic acid ethanolamide; 20-hydroxy-5,8,11,14-icosatetraenoic acid ethanolamide; 20-hydroxyanandamide; 20-hydroxyarachidonic acid ethanolamide; N-(20-hydroxyarachidonoyl)ethanolamine

MetaCyc CPD66-112; ChEBI 136992

Formed in:
- O2 + Anandamide + reduced [NADPH--hemoprotein reductase] <=> H2O + H+ + N-(20-hydroxy-5Z,8Z,11Z,14Z-eicosatetraenoyl)-ethanolamine + oxidized [NADPH--hemoprotein reductase] (rxn53433)
- O2 + Anandamide + Reduced flavin <=> H2O + H+ + Flavin + N-(20-hydroxy-5Z,8Z,11Z,14Z-eicosatetraenoyl)-ethanolamine (rxn60655)